Text mining of the figure suggests these Homo sapiens genes: ERBB2, ANKRD44, LDHB

Caption: Snapshot of trastuzumab resistance pathway. Model of trastuzumab resistance acquisition in BT474 Her2+ breast cancer cell line due to ANKRD44 silencing. (A) In sensitive BT474 cells (shCTRL) without ANKRD44 silencing, trastuzumab blocks the downstream PI3K/Akt pathway (black dotted arrows) and prevents cell growth. (B) Thanks to ANKRD44 silencing BT474 cells (shANK) become partially resistant to the treatment due to an up-regulation of TAK1/Akt proteins which constitutively activate NF-kβ p65 subunit and leads to its nuclear accumulation (blue arrows). The nuclear p65 subunit activates the expression of target pro-inflammatory genes, survival genes and cell cycle regulators. Moreover, the TAK/Akt pathway activates mTORC1 complex which mediates cell proliferation and simultaneously increase glycolysis rate through an overexpression of Lactate dehydrogenase Beta protein (LDHB).
Paper: ANKRD44 Gene Silencing: A Putative Role in Trastuzumab Resistance in Her2-Like Breast Cancer. Marco La Ferla, et al. Front Oncol. 2019;9:547. PMC6607964, F6
Pathway figure: Snapshot of trastuzumab resistance pathway
